Sodium Channels and Local Anesthetics—Old Friends With New Perspectives
Sodium Channels and Local Anesthetics—Old Friends With New Perspectives. Jannis Körner, et al. Front Pharmacol. 2022;13:837088. PMC8996304, F3

Entry pathways of LAs with different chemical properties. Diagram of the movements of differently charged LA molecules (B, basic amine, N, neutral LA, Q, quaternary charged LA) to and from the channel. Black dashed lines are transitions requiring open activation and fast inactivation gates, as the drug enters from the intracellular side. Black solid lines are transitions probably not strongly depending on the gating state. Violet and blue lines indicate two pathways observed in MD studies for lidocaine and benzocaine, respectively, (; ), where the LA does not pass through the membrane phase but enters a lipophilic pathway within the channel protein towards the side fenestrations (see also ). Subscript characters represent membrane phase (m), receptor site (r), extracellular (o) and intracellular (i) space. The figure is based on the diagram reported in ().
